EC 3.1.4.45: N-acetylglucosamine-1-phosphodiester alpha-N-acetylglucosaminidase

Other names: alpha-N-acetylglucosaminyl phosphodiesterase; lysosomal alpha-N-acetylglucosaminidase
Class: Hydrolases (EC 3.-.-.-) > Acting on ester bonds (EC 3.1.-.-) > Phosphoric diester hydrolases (EC 3.1.4.-)
Reaction catalysed:
- N(4)-[6-(N-acetyl-alpha-D-glucosaminyl-1-phospho)-alpha-D-mannosyl-(1->2)-alpha-D-mannosyl-(glycan)]-L-asparaginyl-[protein] + H2O = N(4)-[6-phospho-alpha-D-mannosyl-(1->2)-alpha-D-mannosyl-(glycan)]-L-asparaginyl-[protein] + N-acetyl-D-glucosamine + H(+)
Rhea reactions: N(4)-[6-(N-acetyl-alpha-D-glucosaminyl-1-phospho)-alpha-D-mannosyl-(1->2)-alpha-D-mannosyl-(glycan)]-L-asparaginyl-[protein] + H2O = N(4)-[6-phospho-alpha-D-mannosyl-(1->2)-alpha-D-mannosyl-(glycan)]-L-asparaginyl-[protein] + N-acetyl-D-glucosamine + H(+) (RHEA:24372)
Comments:
- Acts on a variety of compounds in which N-acetyl-D-glucosamine is alpha-linked to a phosphate group, including the biosynthetic in intermediates of the high mannose oligosaccharide components of some lysosomal enzymes and the product of EC 2.7.8.17.
Pathways recorded on its proteins:
- Protein modification; protein glycosylation (3)

Swiss-Prot proteins (3 in 3 organisms):
- Bos taurus (Bovine): NAGPA (P68827)
- Homo sapiens (Human): NAGPA (Q9UK23)
- Mus musculus (Mouse): Nagpa (Q8BJ48)
